Iridoviridae Uvr/REP helicase
KEGG ortholog K26889

Functional classification:
  KEGG Orthology (KO) > Not Included in Pathway or Brite > Unclassified: genetic information processing > Viral proteins
